Adenosylcobalamin biosynthesis in Chloroflexus aurantiacus (strain ATCC 29366 / DSM 635 / J-10-fl)

Class: Cofactor biosynthesis

Member: Cobyric acid synthase, gene cobQ (Caur_2560), UniProt A9WIN9
  Function: Catalyzes amidations at positions B, D, E, and G on adenosylcobyrinic A,C-diamide. NH(2) groups are provided by glutamine, and one molecule of ATP is hydrogenolyzed for each amidation.
  Evidence for the pathway: by sequence model
